A pathway in Caenorhabditis elegans.

Interactions (the order is not curated; it follows the arrows of the diagram):
1. Pyruvate from Glycolysis -> Acetyl CoA (catalysed by (PDHA-1, PDHA2))
2. Phosphorylcholine -> Cytidine diphosphate choline (catalysed by PCYT-1)
3. Phosphorylcholine -> Choline
4. Cytidine diphosphate choline -> Phosphatidylethanolamines
5. Phosphatidylethanolamines -> Phosphatidylcholines (catalysed by PMT-1)
6. Phosphatidylcholines -> Glycerophosphocholine
7. Glycerophosphocholine -> Choline
8. Choline is linked to Acetyl CoA + Acetylcholine
9. Acetate -> Acetyl CoA
10. Acetate is linked to Choline (also taking part, side not shown in the drawing: Acetylcholine)
11. Choline is linked to Choline + Phosphorylcholine

Genes and proteins (6): pdha-1, pcyt-1, cka-2, pmt-1, UNC-17, ace-1

Metabolites: Phosphatidylethanolamines, Cytidine diphosphate choline, Phosphatidylcholines, Phosphorylcholine, Glycerophosphocholine, Choline, Acetylcholine, Acetate, Acetyl CoA

This is the pathway: Acetylcholine synthesis
Organism: Caenorhabditis elegans. WikiPathways WP264.
Classified as: acetylcholine metabolic pathway

Acetylcholine is an important neurotransmitter. It can be rapidly released in the synaptic cleft upon activation of the neuron. In the synaptic cleft the compound is degraded rapidly into choline and acetate, this is essential for proper neuronal functioning. Choline and Acetate are taken up into the cytosol and recycled for the next activation.

Diagram labels: *Cytosol*; *Synaptic Cleft*
References:
- Blusztajn JK et al. (1983) Choline and cholinergic neurons. Science. PMID 6867732